Ndufs3 (MGI:MGI:1915599)
Organism: Mus musculus
Type: Gene Ontology causal activity model

Other statements:
- Ndufs3 (located in mitochondrial inner membrane) [high throughput direct assay: PMID 12865426]
- Ndufs3 (located in mitochondrion (part of brain)) [high throughput direct assay: PMID 14651853]
- Ndufs3 (located in mitochondrion (part of heart)) [high throughput direct assay: PMID 14651853]
- Ndufs3 (located in mitochondrion (part of liver)) [high throughput direct assay: PMID 14651853]
- Ndufs3 (located in mitochondrion (part of metanephros)) [high throughput direct assay: PMID 14651853]
- Ndufs3 (located in mitochondrion) [direct assay: PMID 19837698]
- Ndufs3 (part of respiratory chain complex I) [direct assay: PMID 24154540]